spns2 (ZFIN:ZDB-GENE-030131-5843)
Organism: Danio rerio
Type: Gene Ontology causal activity model

Annotated activities:
- spns2 acts causally upstream of or within embryonic heart tube morphogenesis [PMID 24451492]
- spns2 acts causally upstream of or within embryonic viscerocranium morphogenesis [PMID 23951404]
- spns2 acts causally upstream of or within vasculature development [PMID 23229546]
- spns2 acts causally upstream of or within sphingosine-1-phosphate receptor signaling pathway [PMID 22185793]
- spns2 acts causally upstream of or within branching involved in blood vessel morphogenesis [PMID 19074308]
- spns2 acts causally upstream of or within regulation of cartilage development [PMID 22185793]
- spns2 acts causally upstream of or within cardioblast migration to the midline involved in heart rudiment formation [PMID 23951404]